iEcE24377_1341: Exchange
Organism: Escherichia coli O139:H28 str. E24377A
4 reactions and 4 genes.

1. O-acetyl-L-serine sulfhydrylase, EC 2.5.1.47
   O-Acetyl-L-serine + Thiosulfate → Acetate + S-Sulfo-L-cysteine  (cytosol)
   Genes: cysM

2. Glutathione peridoxase, EC 1.11.1.9
   2 Reduced glutathione + Hydrogen peroxide → Oxidized glutathione + 2 H2O  (cytosol)
   Genes: btuE

3. Diguanylate cyclase
   2 GTP → Cyclic diguanosine monophosphate + 2 Diphosphate  (cytosol)
   Genes: EcE24377A_1715

4. Agmatine/putrescine antiporter (periplasm)
   Agmatine [periplasm] + Putrescine [cytosol] ⇌ Agmatine [cytosol] + Putrescine [periplasm]
   Genes: pheP

Genes: cysM, btuE, EcE24377A_1715, pheP